Reaction class: C1b-C2b:*-*:C1c+C6a-C2c+C6a; C1c-C2c:*-*:C1a+C1b+C5a-C1a+C2b+C5a
KEGG reaction class RC02483 (atom-type changes at the reaction centre, the different atoms and the matched atoms)

Substrate-product pairs
- 2-Methylfumaryl-CoA / (2S)-Methylsuccinyl-CoA

Reactions
- (2S)-Methylsuccinyl-CoA + Electron-transferring flavoprotein <=> 2-Methylfumaryl-CoA + Reduced electron-transferring flavoprotein (R09293)

Pathways
- Glyoxylate and dicarboxylate metabolism (rn00630)
- Metabolic pathways (rn01100)
- Microbial metabolism in diverse environments (rn01120)
- Carbon metabolism (rn01200)

Orthologs
- (2S)-methylsuccinyl-CoA dehydrogenase [EC:1.3.8.12] (K14448)
